Organism: Haloquadratum walsbyi (strain DSM 16790 / HBSQ001)

Sub-pathway: GMP from XMP (L-Gln route)
Step 1 of 1: GMP synthase [glutamine-hydrolyzing] subunit A, gene guaAA (HQ_1289A), UniProt Q18KM8, EC 6.3.5.2
  XMP + L-glutamine + ATP + H2O = GMP + L-glutamate + AMP + diphosphate + 2 H(+) [RHEA:11680]
  Evidence for the pathway: by sequence model

Pathway: GMP biosynthesis (purine metabolism) in Haloquadratum walsbyi (strain DSM 16790 / HBSQ001).
